S-methyl benzo(1,2,3)thiadiazole-7-carbothioate
Mus musculus, Comparative Toxicogenomics Database, MeSH C099403

Interactions in context:
- S-methyl benzo(1,2,3)thiadiazole-7-carbothioate binds to and results in increased activity of NR1I2 protein (PMID 33049310)
- S-methyl benzo(1,2,3)thiadiazole-7-carbothioate binds to and results in increased activity of PPARG protein (PMID 33049310)
